iEcHS_1320: Pentose Phosphate Pathway
Organism: Escherichia coli HS
12 reactions and 12 genes.

1. Glucose 6-phosphate dehydrogenase, EC 1.1.1.363, 1.1.1.49
   D-Glucose 6-phosphate + NADP+ <=> 6-phospho-D-glucono-1,5-lactone + H+ + NADPH  (cytosol)
   Genes: zwf [EcHS_A1944]

2. 6-phosphogluconolactonase, EC 3.1.1.31
   6-phospho-D-glucono-1,5-lactone + H2O => 6-Phospho-D-gluconate + H+  (cytosol)
   Genes: pgl [EcHS_A0821]

3. 6-phosphogluconate dehydratase, EC 4.2.1.12
   6-Phospho-D-gluconate => 2-Dehydro-3-deoxy-D-gluconate 6-phosphate + H2O  (cytosol)
   Genes: edd [EcHS_A1943]

4. 2-dehydro-3-deoxy-phosphogluconate aldolase, EC 4.1.2.14, 4.1.2.55
   2-Dehydro-3-deoxy-D-gluconate 6-phosphate => Glyceraldehyde 3-phosphate + Pyruvate  (cytosol)
   Genes: eda [EcHS_A1942]

5. Transaldolase, EC 2.2.1.2
   Glyceraldehyde 3-phosphate + Sedoheptulose 7-phosphate <=> D-Erythrose 4-phosphate + D-Fructose 6-phosphate  (cytosol)
   Genes: tal1 [EcHS_A2593] or tal2 [EcHS_A0009]

6. Sedoheptulose 1,7-bisphosphate D-glyceraldehyde-3-phosphate-lyase, EC 4.1.2.13
   Sedoheptulose 1,7-bisphosphate <=> Dihydroxyacetone phosphate + D-Erythrose 4-phosphate  (cytosol)
   Genes: fbaA [EcHS_A3083]

7. Transketolase, EC 2.2.1.1
   D-Erythrose 4-phosphate + D-Xylulose 5-phosphate <=> D-Fructose 6-phosphate + Glyceraldehyde 3-phosphate  (cytosol)
   Genes: tktB [EcHS_A2594]

8. Transketolase, EC 2.2.1.1
   Alpha-D-Ribose 5-phosphate + D-Xylulose 5-phosphate <=> Glyceraldehyde 3-phosphate + Sedoheptulose 7-phosphate  (cytosol)
   Genes: tktB [EcHS_A2594]

9. Phosphofructokinase (s7p), EC 2.7.1.11
   ATP + Sedoheptulose 7-phosphate => ADP + H+ + Sedoheptulose 1,7-bisphosphate  (cytosol)
   Genes: pfkA [EcHS_A4146]

10. Phosphogluconate dehydrogenase, EC 1.1.1.44, 1.1.1.351
   6-Phospho-D-gluconate + NADP+ => CO2 + NADPH + D-Ribulose 5-phosphate  (cytosol)
   Genes: gnd [EcHS_A2183]

11. Ribulose 5-phosphate 3-epimerase, EC 5.1.3.1
   D-Ribulose 5-phosphate <=> D-Xylulose 5-phosphate  (cytosol)
   Genes: rpe [EcHS_A3582]

12. Ribose-5-phosphate isomerase, EC 5.3.1.6
   Alpha-D-Ribose 5-phosphate <=> D-Ribulose 5-phosphate  (cytosol)
   Genes: rpiA [EcHS_A3072]

Genes: eda, edd, fbaA, gnd, zwf, pfkA, pgl, rpe, rpiA, tal1, tal2, tktB